Wisp2, WNT1 inducible signaling pathway protein 2 (Mus musculus)
============================================================

Lipid-related gene in the LIPID MAPS Proteome Database (LMP006357). Gene ID 22403. UniProt Q9Z0G4.

Synonyms: Ccn5; Crgr4; Ctgfl; Rcop1
Map Location: 2 H3 2
Similarity: Contains IGFBP N-terminal domain.
GO function: growth factor activity (ISA)
GO process: regulation of cell growth (IDA)
GO component: extracellular space (IEA); extracellular vesicular exosome (IEA); plasma membrane (IDA)
Domains: IGFBP-like; Insulin-like growth factor binding protein, N-terminal; Insulin_GF-bd_Cys-rich_CS; Thrombospondin_1_rpt; VWF_C